CAST (calpastatin)
Signalling relations curated in SPIKE. Organism: Homo sapiens.

Interacts with: SRC [PMID 17474147]; GRB2 [PMID 17474147]; PLCG1 [PMID 17474147]; PIK3R1 [PMID 17474147]; CRK [PMID 17474147]; FYN [PMID 17474147]; CAPNS1 (IP) [PMID 16189514]; NCK1 [PMID 17474147]; ABL1 [PMID 17474147]; CAPN1 (IP) [PMID 16189514]